Oligomycins
Oryctolagus cuniculus, Comparative Toxicogenomics Database, MeSH D009840

Effects on cell and tissue processes:
- Oligomycins results in decreased manganese ion transmembrane transport, in Reticulocytes, Cells, Cultured (PMID 8735697)
- Oligomycins results in decreased manganese ion transmembrane transport, in Erythrocytes, Cells, Cultured (PMID 8735697)
